Spg33-Rtn3 complex
Mus musculus, CORUM

Protrudin is an integral membrane protein that regulates polarized vesicular trafficking in neurons. It possesses a hairpin domain and interacts with HSP-related proteins including myelin proteolipid protein 1 (SPG2), atlastin-1 (SPG3A), REEP1 (SPG31), REEP5 (similar to REEP1), Kif5A (SPG10), Kif5B, Kif5C, andreticulon 1, 3, and 4 (similar to reticulon 2, SPG12). Membrane topology analysis indicated that one of three hydrophobic segments of protrudin forms a hydrophobic hairpin domain similar to those of other SPG proteins. Protrudin was found to localize predominantly to the tubular endoplasmic reticulum (ER), and forced expression of protrudin promoted the formation and stabilization of the tubular ER network. Protrudin facilitates the interaction of Kif5 with Rab11, VAP family proteins, Surf4, and reticulon proteins, suggesting that it serves as an adaptor protein and that the protrudin-Kif5 complex contributes to the transport of these proteins in neurons.

Synonyms: Zfyve27-Rtn3 complex; Protrudin-Reticulon3 complex
Functions: endoplasmic reticulum; endoplasmic reticulum tubular network assembly; endoplasmic reticulum tubular network maintenance; vesicle-mediated transport
Disease: The protrudin gene (ZFYVE27) is mutated in a subset of human individuals with hereditary spastic paraplegia (HSP), and protrudin is therefore also referred to as spastic paraplegia 33 (SPG33). It is suggested that protrudin contributes to the regulation of ER morphology and function, and that its deregulation by mutation is a causative defect in HSP.
Cell line: brain
Purification: affinity chromatography technologies
Reference: PMID 24668814

Subunits (2):
- Rtn3 (reticulon 3): Reticulon-3
- Zfyve27 (zinc finger, FYVE domain containing 27): Protrudin
